MirhakkakSchaeuble2021 - a Candida albicans genome-scale metabolic model reconstruction (BioModels MODEL2110210002): Reactions with no subsystem (part 14 of 17)
Organism: Candida albicans
3082 reactions and 770 genes.

- 1,4-dihydroxy-2-naphthoate + all-trans-undecaprenyl diphosphate <-> CO2 + diphosphate + demethylmenaquinol-11 in the cytosol. RXN9359MetaCyc, no gene assigned.
- 2 isopentenyl diphosphate + 2-trans,6-trans-farnesyl diphosphate -> 2 diphosphate + Dehydrodolichol diphosphate in the cytosol. r505iLC915R05556, encoded by SRT1 [CAALFM_C112270WA] or CAALFM_C304940WA or RER2 [CAALFM_C505330CA].
- 2-trans,6-trans-farnesyl diphosphate + Protein C-terminal CAAX <-> diphosphate + S-Farnesyl protein in the cytosol. farnesyl-diphosphate:protein-cysteine farnesyltransferase, encoded by RAM1 [CAALFM_C403900CA].
- 10 isopentenyl diphosphate + 2-trans,6-trans-farnesyl diphosphate <-> 10 diphosphate + all-trans-tridecaprenyl diphosphate in the cytosol. RXN9364MetaCyc, no gene assigned.
- 1,4-dihydroxy-2-naphthoate + all-trans-tridecaprenyl diphosphate <-> CO2 + diphosphate + demethylmenaquinol-13 in the cytosol. RXN9365MetaCyc, no gene assigned.
- isopentenyl diphosphate + dimethylallyl diphosphate -> diphosphate + geranyl diphosphate in the cytosol. r0355YCM606R01658, encoded by ERG20 [CAALFM_C204580WA] or BTS1 [CAALFM_C503620WA].
- geranyl diphosphate -> diphosphate + (+)-limonene in the cytosol. geranyldiphosphate diphosphate lyase [(+)-(R)-limonene-forming], no gene assigned.
- NADPH + oxygen + (+)-limonene -> H2O + NADP(+) + (+)-trans-carveol in the cytosol. (R)-limonene,NADPH: oxygen oxidoreductase (6-hydroxylating), no gene assigned.
- (+)-trans-carveol <-> (+)-neodihydrocarveol in the cytosol. RXN9388MetaCyc, no gene assigned.
- H2O + geranyl diphosphate <-> diphosphate + geraniol in the cytosol. geranyl-diphosphate diphosphohydrolase, no gene assigned.
- isopentenyl diphosphate <-> dimethylallyl diphosphate in the cytosol. r0667YCM606R01123, encoded by IDI1 [CAALFM_C402280WA].
- AMP + dimethylallyl diphosphate <-> diphosphate + iPMP in the cytosol. 2-Isopentenyl-diphosphate:AMP delta2-isopentenyltransferase, no gene assigned.
- 2 dimethylallyl diphosphate <-> diphosphate + Chrysanthemyl diphosphate in the cytosol. dimethylallyl-diphosphate:dimethylallyl-diphosphate dimethylallyltransferase (chrysanthemyl-diphosphate-forming), no gene assigned.
- 2 dimethylallyl diphosphate <-> diphosphate + Lavandulyl diphosphate in the cytosol. dimethylallyl-diphosphate:dimethylallyl-diphosphate dimethylallyltransferase (lavandulyl-diphosphate-forming), no gene assigned.
- H2O + CTP -> phosphate + CDP in the cytosol. r0806YCM606R00569, encoded by CAALFM_C406230CA.
- CTP + 2-Trimethylaminoethylphosphonate -> diphosphate + CMP-2-trimethylaminoethylphosphonate in the cytosol. CTP:choline-phosphate cytidylyltransferase, encoded by PCT1 [CAALFM_C400570CA].
- 3 H2O + 6 CTP + 4 tRNA precursor <-> 7 diphosphate + 6 tRNA with a 3' cytidine in the cytosol. CTP:tRNA cytidylyltransferase, no gene assigned.
- CTP + 2-aminoethylphosphonate <-> diphosphate + CMP-2-aminoethylphosphonate in the cytosol. CTP:ethanolamine-phosphate cytidylyltransferase, encoded by MUQ1 [CAALFM_C200260CA].
- H2O + CTP <-> UTP + NH3 in the cytosol. CTP aminohydrolase, no gene assigned.
- ATP + UTP + NH3 -> ADP + phosphate + CTP in the cytosol. r0307YCM606R00571, encoded by URA7 [CAALFM_C504570CA].
- H2O + UTP -> diphosphate + UMP in the cytosol. r1111AORYZAER00662, encoded by HAM1 [CAALFM_C503860WA].
- UTP + (R)-mevalonate -> UDP + (R)-5-Phosphomevalonate in the cytosol. r0738YCM606, encoded by ERG12 [CAALFM_C109460WA].
- H2O + UTP -> phosphate + UDP in the cytosol. r0805YCM606R00159, encoded by CAALFM_C406230CA.
- UTP + beta-L-arabinose 1-phosphate <-> diphosphate + UDP-L-arabinose in the cytosol. UTP:beta-L-arabinose-1-phosphate uridylyltransferase, no gene assigned.
- UDP-L-arabinose <-> UDP-alpha-D-xylose in the cytosol. UDP-L-arabinose 4-epimerase, no gene assigned.
- UDP-D-galacturonate <-> CO2 + UDP-L-arabinose in the cytosol. UDP-D-galacturonate carboxy-lyase, no gene assigned.
- UTP + 1-phospho-alpha-D-glucuronate <-> diphosphate + UDP-D-galacturonate in the cytosol. R190ANIGER, no gene assigned.
- H2O + 3 UDP-D-galacturonate -> 3 UDP + pectate in the cytosol. UDP-D-galacturonate:1,4-alpha-poly-D-galacturonate 4-alpha-D-galacturonosyltransferase, no gene assigned.
- 2 H2O + pectate -> 3 D-galacturonate in the cytosol. r457ANIDULANSR01982, no gene assigned.
- H2O + UDP-D-galacturonate <-> UDP + pectin in the cytosol. UDP-D-galacturonate:1,4-alpha-poly-D-galacturonate 4-alpha-D-galacturonosyltransferase, no gene assigned.
- UTP + cytidine -> UDP + CMP in the cytosol. UTP:cytidine 5'-phosphotransferase, encoded by URK1 [CAALFM_C304220CA].
- AMP + UTP <-> ADP + UDP in the cytosol. R525ANIGERR00157, encoded by CAALFM_C700060CA.
- H2O + ATP + L-glutamine + L-Aspartyl-tRNA(Asn) -> ADP + phosphate + L-glutamate + L-Asparaginyl-tRNA(Asn) in the cytosol. r1075iLC915R04212, no gene assigned.
- H2O + ATP + L-glutamine + L-Glutamyl-tRNA(Gln) -> ADP + phosphate + L-glutamate + Glutaminyl-tRNA in the cytosol. r1077iLC915R03905, encoded by CAALFM_C504710WA.
- H2O + 2 ATP + L-glutamine + bicarbonate -> 2 ADP + phosphate + L-glutamate + carbamoyl phosphate in the cytosol. r0250YCM606R00575, encoded by CPA1 [CAALFM_C401550CA].
- NADH + 3-hydroxypyruvate -> NAD(+) + D-glycerate in the cytosol. r120AORYZAER01388, encoded by GOR1 [CAALFM_C102980WA] or CAALFM_C208850CA.
- H2O + kynurenic acid -> 4-(2-Aminophenyl)-2,4-dioxobutanoate in the cytosol. rxn02467, no gene assigned.
- CoA + acrylate <-> H2O + acryloyl-CoA in the cytosol. acrylate:acyl-coA CoA transferase, no gene assigned.
- H2O + acryloyl-CoA -> 3-hydroxypropanoyl-CoA in the cytosol. 3-Hydroxypropionyl-CoA hydro-lyase, no gene assigned.
- diphosphate + AMP + 3-hydroxypropanoyl-CoA <-> ATP + CoA + 3-hydroxypropanoate in the cytosol. 3-hydroxypropionate:CoA ligase (AMP-forming), no gene assigned.
- H2O + 3-hydroxypropanoyl-CoA -> CoA + 3-hydroxypropanoate in the cytosol. rxn02261, encoded by EHD3 [CAALFM_C103320CA].
- H2O + trans-2,3-dehydroadipyl-coA <-> 3-hydroxyadipyl-CoA in the cytosol. (3S)-3-hydroxyacyl-CoA hydro-lyase, no gene assigned.
- 3-hydroxyadipyl-CoA <-> H2O + 2,3-dehydroadipyl-CoA in the cytosol. RXN06513MetaCyc, no gene assigned.
- H2O + xanthurenate <-> 4-(2-amino-3-hydroxyphenyl)-2,4-dioxobutanoate in the cytosol. rxn02780, no gene assigned.
- 1-(Methylnitrosoamino)-4-(3-pyridinyl)-1,4-butanediol <-> N-nitrosomethanamine + 5-(3-Pyridyl)-2-hydroxytetrahydrofuran in the cytosol. R09434, no gene assigned.
- 4-Hydroxy-4-(methylnitrosoamino)-1-(3-pyridinyl)-1-butanone <-> 3-Succinoylsemialdehyde-pyridine + N-nitrosomethanamine in the cytosol. R09433, no gene assigned.
- ATP + (R)-mevalonate -> ADP + (R)-5-Phosphomevalonate in the cytosol. r0735YCM606R02245, encoded by ERG12 [CAALFM_C109460WA].
- GTP + (R)-mevalonate -> GDP + (R)-5-Phosphomevalonate in the cytosol. r0737YCM606, encoded by ERG12 [CAALFM_C109460WA].
- H2O + Monoacylglycerol -> glycerol + fatty acid in the cytosol. 1-acylglycerol acylhydrolase, encoded by CAALFM_C109980CA or CAALFM_C702140WA.
- oxygen + L-phenylalanine -> H2O + CO2 + 2-phenylacetamide in the cytosol. r0724iAL1006R00698, no gene assigned.
- L-arogenate <-> H2O + CO2 + L-phenylalanine in the cytosol. L-Arogenate hydro-lyase (decarboxylating), encoded by PHA2 [CAALFM_C302460CA].
- 4-methylthio-2-oxobutanoate <-> CO2 + 3-methylthiopropanal in the cytosol. 2-oxo-4-methylthiobutanoate carboxy-lyase, encoded by PDC11 [CAALFM_C406570CA].
- Lipoyl-[acp] + Apoprotein -> Acyl-carrier protein + Enzyme N6-(lipoyl)lysine in the cytosol. r360iLC915R07769, encoded by CAALFM_C103180WA.
- 3-methoxy-4-hydroxy-5-all-trans-heptaprenylbenzoate <-> CO2 + 2-methoxy-6-(all-trans-heptaprenyl)phenol in the cytosol. RXN9288MetaCyc, no gene assigned.
- ATP + NH3 + Diphthine <-> ADP + phosphate + Diphthamide in the cytosol. diphthine:ammonia ligase (AMP-forming), no gene assigned.
- 3-methoxy-4-hydroxy-5-all-trans-nonaprenylbenzoate <-> CO2 + 2-methoxy-6-(all-trans-nonaprenyl)phenol in the cytosol. RXN9284MetaCyc, no gene assigned.
- oxygen + 2 2-methoxy-6-(all-trans-nonaprenyl)phenol <-> 2 2-methoxy-6-all trans-nonaprenyl-2-methoxy-1,4-benzoquinol in the cytosol. RXN9241MetaCyc, no gene assigned.
- 3-methoxy-4-hydroxy-5-all-trans-octaprenylbenzoate <-> CO2 + 6-methoxy-2-octaprenylphenol in the cytosol. RXN9283MetaCyc, no gene assigned.
- 3-polyprenyl-4-hydroxy-5-methoxybenzoate -> CO2 + 2-polyprenyl-6-methoxyphenol in the cytosol. r0509iAL1006R08772, encoded by ARO10 [CAALFM_CR06860CA].
- oxygen + 2-polyprenyl-6-methoxyphenol -> H2O + 2-polyprenyl-6-methoxy-1,4-benzoquinone in the cytosol. r0510iAL1006R08773, encoded by COQ6 [CAALFM_C103550CA] and CAALFM_C501290CA.
- 3-methoxy-4-hydroxy-5-all-trans-decaprenylbenzoate <-> CO2 + 2-methoxy-6-(all-trans-decaprenyl)phenol in the cytosol. RXN9285MetaCyc, no gene assigned.
- GTP + beta-L-fucose 1-phosphate <-> diphosphate + GDP-L-fucose in the cytosol. GTP:beta-L-fucose-1-phosphate guanylyltransferase, no gene assigned.
- H2O + (3S,6R)-6-isopropenyl-3-methyloxepan-2-one <-> (5R)-6-hydroxy-5-isopropenyl-2-methylhexanoate in the cytosol. isopropenylmethyloxepan-2-one lactonohydrolase, no gene assigned.
- (1S,2R)-Naphthalene 1,2-oxide -> 2-naphthol in the cytosol. rxn04819, no gene assigned.
- H2O + (1S,2R)-Naphthalene 1,2-oxide <-> 1,2-Dihydronaphthalene-1,2-diol in the cytosol. (1S,2R)-naphthalene 1,2-oxide hydrolase, no gene assigned.
- (1S,2R)-Naphthalene 1,2-oxide -> 1-naphthol in the cytosol. rxn04817, no gene assigned.
- H2O + 1-naphthol <-> 1,4-Dihydroxynaphthalene in the cytosol. rxn04825, no gene assigned.
- 1,4-Dihydroxynaphthalene <-> 1,4-naphthoquinone in the cytosol. rxn04826, no gene assigned.
- 1,4-dihydroxy-2-naphthoate <-> CO2 + 1,4-naphthoquinone in the cytosol. RXN9098MetaCyc, no gene assigned.
- 3-hydroxy-C24-CoA <-> H2O + trans-tetracos-2-enoyl-coa in the cytosol. ry35YCM606, encoded by CAALFM_C703050WA or CAALFM_C703040WA or CAALFM_CR05140WA.
- NADPH + trans-tetracos-2-enoyl-coa -> NADP(+) + Tetracosanoyl-CoA in the cytosol. ry42YCM606, encoded by CAALFM_C101050CA.
- malonyl-CoA + Tetracosanoyl-CoA -> CoA + CO2 + 3-oxohexacosanoyl-CoA in the cytosol. ry22YCM606, encoded by CAALFM_C305280CA or FEN1 [CAALFM_C112790CA] or FEN12 [CAALFM_C203230CA].
- oxygen + Tetracosanoyl-CoA -> H2O2 + trans-tetracos-2-enoyl-coa in the cytosol. ry103YCM606, encoded by PXP2 [CAALFM_C301930WA] or POX1-3 [CAALFM_C301960CA] or POX1 [CAALFM_C603560WA].
- H2O + trans-tetracos-2-enoyl-coa -> (r)-3-hydroxytetracosanoyl-coa in the cytosol. ry121YCM606, no gene assigned.
- ATP + CoA + lignoceric acid <-> diphosphate + AMP + Tetracosanoyl-CoA in the cytosol. ry73YCM606, encoded by FAA2-1 [CAALFM_C206070WA] or FAA21 [CAALFM_C302810CA] or FAA2 [CAALFM_C305980CA] or FAA2-3 [CAALFM_C704180WA] or FAA4 [CAALFM_CR10160WA].
- CoA + 3-keto-C24-CoA -> acetyl-CoA + Docosanoyl-CoA in the cytosol. ry150YCM606, encoded by POT1-2 [CAALFM_C200780WA] or FOX3 [CAALFM_C301460CA] or POT1 [CAALFM_CR00150CA].
- ATP + CoA + behenate <-> diphosphate + AMP + Docosanoyl-CoA in the cytosol. ry72YCM606, no gene assigned.
- oxygen + Docosanoyl-CoA -> H2O2 + trans-docos-2-enoyl-coa in the cytosol. ry102YCM606, encoded by PXP2 [CAALFM_C301930WA] or POX1-3 [CAALFM_C301960CA] or POX1 [CAALFM_C603560WA].
- NADPH + trans-docos-2-enoyl-coa -> NADP(+) + Docosanoyl-CoA in the cytosol. ry41YCM606, encoded by CAALFM_C101050CA.
- malonyl-CoA + Docosanoyl-CoA -> CoA + CO2 + 3-keto-C24-CoA in the cytosol. ry21YCM606, encoded by CAALFM_C305280CA or FEN1 [CAALFM_C112790CA] or FEN12 [CAALFM_C203230CA].
- (Z)-2-methylbutanal oxime <-> (Z)-2-Methylbutanal oxime in the cytosol. R10030KEGGR10030, no gene assigned.
- Malonyl-[acyl-carrier protein] + Butyryl-[acp] -> CO2 + Acyl-carrier protein + 3-oxohexanoyl-[acp] in the cytosol. ry5YCM606, no gene assigned.
- NADPH + 3-oxohexanoyl-[acp] -> NADP(+) + (R)-3-Hydroxyhexanoyl-[acp] in the cytosol. ry8YCM606, encoded by FAS2 [CAALFM_C304830CA] or CAALFM_CR00710CA.
- H2O + Butyryl-[acp] -> Acyl-carrier protein + butyrate in the cytosol. r1257AORYZAE, encoded by FAS1 [CAALFM_C500190CA].
- H2O + tributyrin <-> butyrate + 1,2-dibutyrin in the cytosol. RXN12086MetaCyc, encoded by LIP10 [CAALFM_C109590CA] or LIP7 [CAALFM_CR09220CA] or LIP5 [CAALFM_C702830CA] or LIP8 [CAALFM_C703300CA] or LIP9 [CAALFM_C702880CA] or LIP4 [CAALFM_C604490WA] or LIP6 [CAALFM_C109600CA] or ATG15 [CAALFM_C601740CA].
- 2 NADPH + Malonyl-[acyl-carrier protein] + Butyryl-[acp] -> H2O + 2 NADP(+) + CO2 + Acyl-carrier protein + Hexanoyl-[acp] in the cytosol. r1201AORYZAE, no gene assigned.
- NADPH + oxygen + naringenin -> H2O + NADP(+) + eriodictyol in the cytosol. r1870AORYZAER02442, no gene assigned.
- NADPH + oxygen + eriodictyol -> H2O + NADP(+) + (2S)-dihydrotricetin in the cytosol. eriodictyol,NADPH:oxygen oxidoreductase, no gene assigned.
- NADPH + 3 malonyl-CoA + 4-coumaroyl-CoA -> H2O + NADP(+) + 4 CoA + 3 CO2 + isoliquiritigenin in the cytosol. malonyl-CoA:4-coumaroyl-CoA malonyltransferase (cyclizing, reducing), no gene assigned.
- isoliquiritigenin <-> liquiritigenin in the cytosol. flavanone lyase (decyclizing), no gene assigned.
- NADPH + oxygen + liquiritigenin -> H2O + NADP(+) + 7,3',4'-Trihydroxyflavanone in the cytosol. flavonoid,NADPH:oxygen oxidoreductase (3'-hydroxylating), no gene assigned.
- H2O + 4-coumaroyl-CoA <-> 3-(4-hydroxyphenyl)-3-hydroxy-propionyl-CoA in the cytosol. RXN11244MetaCyc, no gene assigned.
- H2O + 3 malonyl-CoA + 4-coumaroyl-CoA <-> 4 CoA + 3 CO2 + p-coumaroyltriacetate in the cytosol. p-coumaroyltriacetic acid synthase, no gene assigned.
- H2O + (3S,6S)-6-isopropenyl-3-methyloxepan-2-one <-> (5S)-6-hydroxy-5-isopropenyl-2-methylhexanoate in the cytosol. monoterpene epsilon-lactone hydrolase, no gene assigned.
- H2O + L-histidinol phosphate -> phosphate + L-histidinol in the cytosol. r0537YCM606R03013, encoded by CAALFM_C703650WA.
- ATP + glycerone -> ADP + Glycerone phosphate in the cytosol. r0354YCM606R01011, encoded by DAK2 [CAALFM_C109190CA].
- 3-Oxopropanoate -> H2O + Acetylenecarboxylic acid in the cytosol. 3-Oxopropanoate hydro-lyase, no gene assigned.
- NADH + 3-Oxopropanoate -> NAD(+) + 3-hydroxypropanoate in the cytosol. 3-hydroxypropanoate:NAD+ oxidoreductase, encoded by HPD1 [CAALFM_C602890CA].
- L-serine + Indole -> H2O + L-tryptophan in the cytosol. r914iLC915R00674, encoded by TRP5 [CAALFM_C406110CA].
- 2 H2O + dATP -> 2 phosphate + dAMP in the cytosol. dATP phosphohydrolase, encoded by CAALFM_C406230CA.
- ATP + dAMP -> ADP + dADP in the cytosol. r1729YCM606R01547, encoded by HBR1 [CAALFM_C100340WA] or ADK1 [CAALFM_C601910WA].
- H2O + dAMP -> phosphate + 2'-deoxyadenosine in the cytosol. r1614YCM606R02088, encoded by PHO100 [CAALFM_C107430WA].
- dATP + D-glucosamine -> dADP + D-glucosamine 6-phosphate in the cytosol. dATP:D-glucosamine 6-phosphotransferase, encoded by HXK2 [CAALFM_CR04510WA].
- H2O + dATP -> diphosphate + dAMP in the cytosol. RXN0384MetaCyc, encoded by HAM1 [CAALFM_C503860WA].
- dATP -> diphosphate + 3',5'-cyclic dAMP in the cytosol. r0338iAL1006, encoded by CYR1 [CAALFM_C703070CA].
- H2O + 3',5'-cyclic dAMP -> dAMP in the cytosol. r0034YCM606, no gene assigned.
- dATP + Apurinic site in DNA <-> DNA adenine + deoxyribose triphosphate in the cytosol. dATP:depurinated-DNA purinetransferase, no gene assigned.
- dGTP + Apurinic site in DNA <-> DNA containing guanine + deoxyribose triphosphate in the cytosol. dGTP:depurinated-DNA purine transferase, no gene assigned.
- Protein L-cysteine + DNA containing 6-O-methylguanine <-> Protein S-methyl-L-cysteine + DNA containing guanine in the cytosol. DNA-6-O-methylguanine:protein-L-cysteine S-methyltransferase, encoded by CAALFM_C407010CA.
- dATP + uridine -> UMP + dADP in the cytosol. dATP:uridine 5'-phosphotransferase, encoded by URK1 [CAALFM_C304220CA].
- H2O + dATP -> NH3 + dITP in the cytosol. r1723YCM606, no gene assigned.
- H2O + dITP -> diphosphate + dIMP in the cytosol. 2'-Deoxyinosine-5'-triphosphate pyrophosphohydrolase, encoded by CAALFM_C106800WA.
- ATP + dIDP <-> ADP + dITP in the cytosol. r0802YCM606R03530, encoded by YNK1 [CAALFM_C502890WA].
- dATP + cytidine -> CMP + dADP in the cytosol. dATP:cytidine 5'-phosphotransferase, encoded by URK1 [CAALFM_C304220CA].
- phosphate + 5'-deoxy-5'-fluoroadenosine <-> adenine + 5-fluoro-5-deoxy-D-ribose-1-phosphate in the cytosol. 5'-fluoro-5'-deoxy-adenosine phosphorylase, encoded by PNP1 [CAALFM_C303180CA].
- NADPH + Acetoacetyl-[acp] -> NADP(+) + (3R)-3-Hydroxybutanoyl-[acyl-carrier protein] in the cytosol. ry7YCM606, encoded by FAS2 [CAALFM_C304830CA] or CAALFM_CR00710CA.
- ATP + D-ribulose -> ADP + D-ribulose 5-phosphate in the cytosol. R166ANIGERR01526, no gene assigned.
- phosphate + 2'-deoxyguanosine <-> guanine + 2-deoxyribose 1-phosphate in the cytosol. r1120AORYZAE, encoded by PNP1 [CAALFM_C303180CA].
- preQ1 + tRNA guanine <-> guanine + tRNA queuine in the cytosol. tRNA-guanosine34:queuine tRNA-D-ribosyltransferase, no gene assigned.
- phosphate + thymidine <-> thymine + 2-deoxyribose 1-phosphate in the cytosol. r1092AORYZAE, no gene assigned.
- phosphate + thymidine <-> thymine + 2'-deoxy-alpha-D-ribose 1-phosphate in the cytosol. THYMPHOSPHRXNMetaCyc, no gene assigned.
- phosphate + thymidine <-> thymine + 2-Deoxy-D-ribose 1-phosphate in the cytosol. r1044YCM606R01570, no gene assigned.
- 2-deoxy-D-ribose 5-phosphate <-> 2-Deoxy-D-ribose 1-phosphate in the cytosol. DPPENTOMUTRXNMetaCyc, no gene assigned.
- H2O + nicotinamide -> nicotinate + NH3 in the cytosol. r0781YCM606R01268, encoded by PNC1 [CAALFM_C703520WA].
- H2O + 3-cyanopyridine <-> nicotinamide in the cytosol. 3-cyanopyridine hydratase, no gene assigned.
- H2O + NMN -> phosphate + nicotinamide ribose in the cytosol. Nicotinamide ribonucleotide phosphohydrolase, encoded by PHO100 [CAALFM_C107430WA] or CAALFM_C101400CA or ISN1 [CAALFM_C101650WA] or SAC1 [CAALFM_C109990WA] or CAALFM_C303860WA or CAALFM_C400880WA or CAALFM_C504360CA or CAALFM_C603040CA.
- H2O + nicotinamide ribose -> D-ribose + nicotinamide in the cytosol. N-Ribosylnicotinamide ribohydrolase, encoded by CAALFM_C207430CA.
- phosphate + nicotinamide ribose -> nicotinamide + alpha-D-ribose 1-phosphate in the cytosol. r0943YCM606R02294, encoded by PNP1 [CAALFM_C303180CA].
- ATP + nicotinamide ribose -> ADP + NMN in the cytosol. r0983YCM606R02324, encoded by CAALFM_CR04230WA.
- ATP + NMN -> NAD(+) + diphosphate in the cytosol. r0783YCM606R00137, encoded by CAALFM_CR00350WA.
- NADH + (S)-Methylmalonate semialdehyde -> NAD(+) + (S)-3-Hydroxyisobutyrate in the cytosol. r47iLC915R05066, encoded by HPD1 [CAALFM_C602890CA].
- ATP + meso-diaminopimelate + UDP-N-acetylmuramoyl-L-alanyl-D-glutamate <-> ADP + phosphate + UDP-N-acetylmuramoyl-L-alanyl-D-gamma-glutamyl-meso-2,6-diaminopimelate in the cytosol. UDP-N-acetylmuramoyl-L-alanyl-D-glutamate:meso-2,6-, no gene assigned.
- CoA + 3-oxohexanoyl-CoA -> acetyl-CoA + butyryl-CoA in the cytosol. ry146YCM606, encoded by POT1-2 [CAALFM_C200780WA] or FOX3 [CAALFM_C301460CA] or POT1 [CAALFM_CR00150CA].
- oxygen + butyryl-CoA -> H2O2 + Crotonoyl-CoA in the cytosol. ry98YCM606, encoded by PXP2 [CAALFM_C301930WA] or POX1-3 [CAALFM_C301960CA] or POX1 [CAALFM_C603560WA].
- CoA + 7-methyl-3-oxooct-6-enoyl-CoA -> acetyl-CoA + 5-methylhex-4-enoyl-CoA in the cytosol. 7-methyl-3-oxo-6-octenoyl-CoA:acetyl-CoA C-acyltransferase, encoded by POT1-2 [CAALFM_C200780WA] or FOX3 [CAALFM_C301460CA] or POT1 [CAALFM_CR00150CA].
- ATP + 2-(Formamido)-N1-(5'-phosphoribosyl)acetamidine -> ADP + phosphate + 5-amino-1-(5-phospho-D-ribosyl)imidazole in the cytosol. r0855YCM606R04208, encoded by ADE5,7 [CAALFM_C107890CA].
- H2O + ATP + CO2 + 5-amino-1-(5-phospho-D-ribosyl)imidazole -> ADP + phosphate + 1-(5-Phospho-D-ribosyl)-5-amino-4-imidazolecarboxylate in the cytosol. r0911YCM606R04209, encoded by ADE2 [CAALFM_C304520CA].
- CO2 + 5-amino-1-(5-phospho-D-ribosyl)imidazole <-> 1-(5-Phospho-D-ribosyl)-5-amino-4-imidazolecarboxylate in the cytosol. R468ANIGERR04209, encoded by ADE2 [CAALFM_C304520CA].
- 5-amino-1-(5-phospho-D-ribosyl)imidazole -> phosphate + glycolaldehyde + 4-amino-5-hydroxymethyl-2-methylpyrimidine in the cytosol. r1603YCM606, no gene assigned.
- H2O + chitobiose -> 2 2-Acetamido-2-deoxy-D-glucose in the cytosol. Hexosaminidase, encoded by HEX1 [CAALFM_C503610WA].
- H2O + 3 chitin -> 3 acetate + chitosan in the cytosol. r0271YCM606R02333, encoded by CDA2 [CAALFM_CR00300WA].
- 2 H2O + chitosan -> 3 D-glucosamine in the cytosol. r443AORYZAER08715, no gene assigned.
- H2O + oxygen + D-glucosamine -> H2O2 + glucosaminate in the cytosol. D-glucosamine:oxygen 1-oxidoreductase, no gene assigned.
- ATP + D-glucosamine -> ADP + D-glucosamine 6-phosphate in the cytosol. R300ANIGERR01961, encoded by HXK2 [CAALFM_CR04510WA].
- ITP + D-glucosamine -> IDP + D-glucosamine 6-phosphate in the cytosol. ITP:D-glucosamine 6-phosphotransferase, encoded by HXK2 [CAALFM_CR04510WA].
- 3 D-glucosamine <-> 2 H2O + D-Glucosaminide in the cytosol. beta-D-glucosaminide glucosaminohydrolase, no gene assigned.
- 2 chitin -> H2O + chitobiose in the cytosol. r395AORYZAE, encoded by CHT1 [CAALFM_CR00180CA] or CHT3 [CAALFM_CR10110WA] or CHT2 [CAALFM_C504130CA] or CHT4 [CAALFM_C202010CA].
- UDP-N-acetyl-D-glucosamine + N-acetylmuramoyl-L-alanyl-gamma-D-glutamyl-L-lysyl- D-alanyl-diphosphoundecaprenol <-> UDP + N-acetylmuramoyl-L-alanyl-D-glutamyl-L-lysyl-D-alanine-diphosphoundecaprenyl-N-acetylglucosamine in the cytosol. RXN11346MetaCyc, no gene assigned.
- UDP-N-acetyl-D-glucosamine + N-Acetyl-D-glucosaminyldiphosphodolichol <-> UDP + N,N'-diacetylchitobiosyldiphosphodolichol in the cytosol. UDP-N-acetyl-D-glucosamine:N-acetyl-D-glucosaminyl diphosphodolichol N-acetyl-D-glucosaminyltransferase, encoded by CAALFM_C100810WA.
- GDP-mannose + N,N'-diacetylchitobiosyldiphosphodolichol -> GDP + beta-D-mannosyldiacetylchitobiosyldiphosphodolichol in the cytosol. r0228YCM606R04502, encoded by ALG1 [CAALFM_C406000WA].
- GDP-mannose + beta-D-mannosyldiacetylchitobiosyldiphosphodolichol -> GDP + alpha-D-mannosyl-beta-D-mannosyldiacetylchitobiosyldiphosphodolichol in the cytosol. r0192YCM606R05002, encoded by ALG2 [CAALFM_C604030WA].
- UDP-N-acetyl-D-glucosamine <-> UDP-N-acetyl-alpha-D-mannosamine in the cytosol. UDP-N-acetyl-D-glucosamine 2-epimerase, no gene assigned.
- UDP-N-acetyl-alpha-D-mannosamine + N-acetyl-alpha-D-glucosaminyl-diphospho-ditrans,octacis-undecaprenol <-> UDP + N-acetyl-beta-D-mannosaminyl-1,4-N-acetyl-D-glucosaminyldiphosphoundecaprenol in the cytosol. UDP-N-acetyl-D-mannosamine:N-acetyl-beta-D-, no gene assigned.
- UDP-N-acetyl-D-glucosamine + N-acetylmuramoyl-L-alanyl-gamma-D-glutamyl-L-lysyl- D-alanyl-D-alanine-diphosphoundecaprenol <-> UDP + N-acetylmuramoyl-L-alanyl-D-glutamyl-L-lysyl-D-alanyl-D-alanine-diphosphoundecaprenyl-N-acetylglucosamine in the cytosol. RXN8976MetaCyc, no gene assigned.
- UDP-N-acetyl-D-glucosamine <-> UDP-N-acetyl-D-galactosamine in the cytosol. R302ANIGERR00418, encoded by GAL10 [CAALFM_C102150WA].
- H2O + CO2 + phenol-phosphate <-> phosphate + 4-hydroxybenzoate in the cytosol. phenyl phosphate carboxylase, no gene assigned.
- 3 malonyl-CoA + (E)-cinnamoyl-CoA <-> 4 CoA + 3 CO2 + pinocembrin chalcone in the cytosol. RXN7645MetaCyc, no gene assigned.
- 4 NADPH + 3 malonyl-CoA -> 2 H2O + 4 NADP(+) + 2 CoA + 2 CO2 + pimeloyl-CoA in the cytosol. R114ANIGER, encoded by ACC1 [CAALFM_CR00640WA].
- ATP + dUDP <-> ADP + dUTP in the cytosol. r0803YCM606R02331, encoded by YNK1 [CAALFM_C502890WA].
- dUTP + cytidine -> CMP + dUDP in the cytosol. dUTP:cytidine 5'-phosphotransferase, encoded by URK1 [CAALFM_C304220CA].
- uridine + dUTP -> UMP + dUDP in the cytosol. dUTP:uridine 5'-phosphotransferase, encoded by URK1 [CAALFM_C304220CA].
- 2 H2O + dUTP -> 2 phosphate + dUMP in the cytosol. dUTP phosphohydrolase, encoded by CAALFM_C406230CA.
- ATP + dUMP -> ADP + dUDP in the cytosol. r1079YCM606R02098, encoded by CAALFM_C111790WA.
- H2O + dUMP -> phosphate + 2'-deoxyuridine in the cytosol. r1618YCM606R02102, encoded by PHO100 [CAALFM_C107430WA].
- ATP + 2'-deoxyuridine -> ADP + dUMP in the cytosol. r1734YCM606R02099, no gene assigned.
- H2O + dCMP <-> dUMP + NH3 in the cytosol. r0326YCM606R01663, encoded by CAALFM_C114310WA.
- phosphate + 2'-deoxyuridine -> uracil + 2-Deoxy-D-ribose 1-phosphate in the cytosol. r0333YCM606R02484, encoded by PNP1 [CAALFM_C303180CA].
- H2O + cytosine <-> uracil + NH3 in the cytosol. CYTDEAMRXNMetaCyc, encoded by FCA1 [CAALFM_C600620WA].
- H2O + dUTP -> diphosphate + dUMP in the cytosol. r0364YCM606R02100, encoded by DUT1 [CAALFM_C101330CA] or CAALFM_C106800WA.
- ATP + dGDP -> ADP + dGTP in the cytosol. r0798YCM606R01857, encoded by YNK1 [CAALFM_C502890WA].
- dGTP + cytidine -> CMP + dGDP in the cytosol. dGTP:cytidine 5'-phosphotransferase, encoded by URK1 [CAALFM_C304220CA].
- ATP + dGMP <-> ADP + dGDP in the cytosol. r0330YCM606R02090, encoded by GUK1 [CAALFM_C503790WA].
- H2O + dGTP -> diphosphate + dGMP in the cytosol. r1065AORYZAER01855, encoded by CAALFM_C106800WA.
- H2O + dGMP -> phosphate + 2'-deoxyguanosine in the cytosol. r1616YCM606R01968, encoded by PHO100 [CAALFM_C107430WA].
- dGTP + hydroxyl radical <-> 8-oxo-dGTP in the cytosol. RXN11410MetaCyc, no gene assigned.
- H2O + 8-oxo-dGTP -> diphosphate + 8-oxo-dGMP in the cytosol. RXN11396MetaCyc, no gene assigned.
- 2 H2O + 8-oxo-dGTP -> 2 phosphate + 8-oxo-dGMP in the cytosol. 8-oxo-dGTP phosphohydrolase, encoded by CAALFM_C406230CA.
- 3 H2O + dGTP -> 3 phosphate + 2'-deoxyguanosine in the cytosol. r870ANIDULANS, no gene assigned.
- 2 H2O + dGTP -> 2 phosphate + dGMP in the cytosol. dGTP phosphohydrolase, encoded by CAALFM_C406230CA.
- dGTP + uridine -> UMP + dGDP in the cytosol. dGTP:uridine 5'-phosphotransferase, encoded by URK1 [CAALFM_C304220CA].
- cis-aconitate <-> trans-aconitate in the cytosol. r1008YCM606R02244, no gene assigned.
- citrate <-> D-threo-isocitrate in the cytosol. RXN14047MetaCyc, encoded by ACO1 [CAALFM_CR08210CA].
- (2S)-2-isopropyl-3-oxosuccinate -> CO2 + 4-methyl-2-oxopentanoate in the cytosol. r0029YCM606R01652, encoded by LEU2 [CAALFM_C700400WA].
- H2O + oxygen + 2-Hydroxyisophthalaldehydic acid <-> H2O2 + 1,3-Benzenedicarboxylic acid, 2-hydroxy- in the cytosol. rxn04733, no gene assigned.
- ATP + thiamin -> ADP + TMP in the cytosol. r1709AORYZAER02134, no gene assigned.
- NADPH + 3-dehydroshikimate -> NADP(+) + shikimate in the cytosol. r0996YCM606R02413, encoded by ARO1 [CAALFM_C400890WA].
- ATP + shikimate -> ADP + Shikimate 3-phosphate in the cytosol. r0997YCM606R02412, encoded by ARO1 [CAALFM_C400890WA].
- H2O + ITP -> diphosphate + IMP in the cytosol. r1063AORYZAER00720, encoded by CAALFM_C106800WA.
- ITP + cytidine -> CMP + IDP in the cytosol. ITP:cytidine 5'-phosphotransferase, encoded by URK1 [CAALFM_C304220CA].
- AMP + ITP -> ADP + IDP in the cytosol. R487ANIGER, encoded by YNK1 [CAALFM_C502890WA].
- H2O + ITP -> phosphate + IDP in the cytosol. r0807YCM606R00719, encoded by CAALFM_C406230CA.
- uridine + dCTP -> UMP + dCDP in the cytosol. dCTP:uridine 5'-phosphotransferase, encoded by URK1 [CAALFM_C304220CA].
- ATP + dCDP -> ADP + dCTP in the cytosol. r0797YCM606R02326, encoded by YNK1 [CAALFM_C502890WA].
- H2O + dCTP -> diphosphate + dCMP in the cytosol. dCTP nucleotidohydrolase, no gene assigned.
- ATP + dCMP -> ADP + dCDP in the cytosol. r1704YCM606R01665, encoded by URA6 [CAALFM_C104420CA].
- H2O + dCDP <-> phosphate + dCMP in the cytosol. dCDP nucleotidohydrolase, no gene assigned.
- H2O + dCMP -> phosphate + deoxycytidine in the cytosol. r1615YCM606R01664, encoded by PHO100 [CAALFM_C107430WA].
- H2O + deoxycytidine -> 2'-deoxyuridine + NH3 in the cytosol. r0329YCM606R02485, encoded by CAALFM_C406860CA.
- 2 H2O + dCTP -> 2 phosphate + dCMP in the cytosol. dCTP phosphohydrolase, encoded by CAALFM_C406230CA.
- dCTP + cytidine -> CMP + dCDP in the cytosol. dCTP:cytidine 5'-phosphotransferase, encoded by URK1 [CAALFM_C304220CA].
- H2O + dCTP -> dUTP + NH3 in the cytosol. r0327YCM606R02325, no gene assigned.
- H2O + uridine -> uracil + D-ribose in the cytosol. R550ANIGERR01080, encoded by CAALFM_C207430CA.
- ATP + uridine -> ADP + UMP in the cytosol. r1077YCM606R00964, encoded by URK1 [CAALFM_C304220CA].
- H2O + dTDP -> phosphate + dTMP in the cytosol. dTDP phosphohydrolase, encoded by CAALFM_C406230CA.
- H2O + dTMP -> phosphate + thymidine in the cytosol. r1617YCM606R01569, encoded by SER2 [CAALFM_C202690WA] or PHO100 [CAALFM_C107430WA].
- ATP + thymidine -> ADP + dTMP in the cytosol. r2074YCM606R01567, no gene assigned.
- dTTP + cytidine -> CMP + dTDP in the cytosol. dTTP:cytidine 5'-phosphotransferase, encoded by URK1 [CAALFM_C304220CA].
- H2O + dTTP -> phosphate + dTDP in the cytosol. dTTP nucleotidohydrolase, encoded by CAALFM_C406230CA.
- H2O + dTTP -> diphosphate + dTMP in the cytosol. RXN05107MetaCyc, encoded by HAM1 [CAALFM_C503860WA].
- 2 H2O + dTTP -> 2 phosphate + dTMP in the cytosol. dTTP phosphohydrolase, encoded by CAALFM_C406230CA.
- ATP + 10-Formyltetrahydrofolate -> ADP + phosphate + 5-Methyltetrahydrofolate in the cytosol. r1662AORYZAE, encoded by CAALFM_C102020WA.
- L-gamma-glutamyl-L-alanine -> L-alanine + 5-oxo-L-proline in the cytosol. r1000AORYZAE, no gene assigned.
- 2 H2O + ATP + 5-oxo-L-proline -> ADP + phosphate + L-glutamate in the cytosol. r1002AORYZAER00251, encoded by HYU1 [CAALFM_C202990CA].